Pathway: L-tryptophan biosynthesis
Organism: Escherichia coli (strain K12 / DH10B)

Class: Amino-acid biosynthesis

Sub-pathway: L-tryptophan from chorismate
Step 5 of 5: Tryptophan synthase alpha chain, gene trpA (ECDH10B_1375), UniProt B1XBK9, EC 4.2.1.20
  (1S,2R)-1-C-(indol-3-yl)glycerol 3-phosphate + L-serine = D-glyceraldehyde 3-phosphate + L-tryptophan + H2O [RHEA:10532]
  Function: The alpha subunit is responsible for the aldol cleavage of indoleglycerol phosphate to indole and glyceraldehyde 3-phosphate.
  Evidence for the pathway: by sequence model
Step 5 of 5: Tryptophan synthase beta chain, gene trpB (ECDH10B_1376), UniProt B1XBL0, EC 4.2.1.20
  (1S,2R)-1-C-(indol-3-yl)glycerol 3-phosphate + L-serine = D-glyceraldehyde 3-phosphate + L-tryptophan + H2O [RHEA:10532]
  Cofactors: pyridoxal 5'-phosphate
  Evidence for the pathway: by sequence model
